Curated chemical-gene interactions, Comparative Toxicogenomics Database
Organism: Bos taurus

Interactions in context:
- SMPD1 protein affects the reaction [Arsenic Trioxide results in increased abundance of the compound] (PMID 20061541)
- SMPD1 protein affects the reaction [bis(monoacylglyceryl)phosphate results in increased abundance of the compound] (PMID 20061541)
- SMPD1 protein affects the reaction [Butyrates results in increased abundance of the compound] (PMID 20061541)
- SMPD1 protein affects the reaction [Phosphatidylinositols results in increased abundance of the compound] (PMID 20061541)

Compound: Ceramides (MeSH D002518)
